Caption: Schematic of the model with moderators that will be tested in MEMO. All figures simplified to highlight hypothesis testing. Path A, the moderator analysis testing the pathway between ADHD and AUT to ERD and/or EB. Path B, the moderator analysis testing the pathway between ERD and/or EB to depression symptoms. ADHD, attention‐deficit/hyperactivity disorder symptoms; AUT, autism symptoms; EB, emotional burden; ERD, emotion regulation deficits; DEP, depression
Paper: Why do attention‐deficit/hyperactive disorder and/or autism traits place adolescents at risk for depression? Protocol for a longitudinal comparison of the mediating role of emotion regulation deficits versus emotional burden. Edmund J. S. Sonuga‐Barke, et al. JCPP Adv. 2026 Mar;6(1). PMC12973166, F4
Pathway figure: The model with moderators that will be tested in MEMO
